An enzyme

## Reaction
beta-D-fructofuranosyl-alpha-D-mannopyranoside 6F-phosphate + H2O = beta-D-fructofuranosyl-alpha-D-mannopyranoside + phosphate

## Reactions in KEGG
beta-D-Fructofuranosyl-alpha-D-mannopyranoside 6F-phosphate + H2O <=> beta-D-Fructofuranosyl-alpha-D-mannopyranoside + Orthophosphate (R08982)

## Substrates
beta-D-fructofuranosyl-alpha-D-mannopyranoside 6F-phosphate; H2O

## Products
beta-D-fructofuranosyl-alpha-D-mannopyranoside; phosphate

This enzyme is mannosylfructose-phosphate phosphatase.
EC 3.1.3.79
Class: Hydrolases > Acting on ester bonds > Phosphoric-monoester hydrolases
Systematic name: beta-D-fructofuranosyl-alpha-D-mannopyranoside-6F-phosphate phosphohydrolase
Also called: mannosylfructose-6-phosphate phosphatase; MFPP

## Comment
This enzyme, from the soil proteobacterium and plant pathogen Agrobacterium tumefaciens strain C58, requires Mg2+ for activity. Mannosylfructose is the major endogenous osmolyte produced by several alpha-proteobacteria in response to osmotic stress and is synthesized by the sequential action of EC 2.4.1.246 (mannosylfructose-phosphate synthase) followed by this enzyme. While mannosylfructose 6-phosphate is the physiological substrate, the enzyme can use sucrose 6-phosphate very efficiently. The F in mannosylfructose 6F-phosphate is used to indicate that the fructose residue of sucrose carries the substituent.

## Orthologs
mannosylfructose-6-phosphate phosphatase (mfppA, K13086)

## History
EC 3.1.3.79 created 2009

## References
Torres LL and Salerno GL. A metabolic pathway leading to mannosylfructose biosynthesis in Agrobacterium tumefaciens uncovers a family of mannosyltransferases. Proc Natl Acad Sci U S A 104:14318-23 (2007) PMID:17728402
